FAM114A2 (Homo sapiens): relations recorded in Comparative Toxicogenomics Database
Pathway Commons computed the links between genes from records about chemicals. Many just mean that two genes share a chemical or a treatment in the cited papers.

FAM114A2 has its expression controlled by INS [PMID 28628672].
FAM114A2 is affected by 3-isobutyl-1-methyl-7H-xanthine [PMID 28628672]; 4,4'-sulfonyldiphenol [PMID 34186270]; Bisphenol B [PMID 34186270]; FR900359 [PMID 37730182]; aflatoxin B1 [PMID 27153756]; aristolochic acid A [PMID 33212167]; atrazine [PMID 22378314]; benzo[a]pyrene [PMID 27901495]; bisphenol A [PMID 33376534]; bisphenol F [PMID 28628672, 34186270]; caffeine [PMID 35688186]; copper(II) sulfate [PMID 19549813]; cyclosporin A [PMID 20106945, 25562108, 27989131]; dexamethasone [PMID 28628672]; doxorubicin [PMID 29803840]; indometacin [PMID 28628672]; ivermectin [PMID 32959892]; lead(0) [PMID 28903495]; methylmercury chloride [PMID 28001369]; paracetamol [PMID 22230336]; potassium dichromate [PMID 23718831]; sodium arsenite [PMID 25879800, 30528433]; sunitinib [PMID 31533062]; valproic acid [PMID 25979313].